MNXR108559: 3-(ADP)-2-phosphoglycerate phosphohydrolase

Reaction: 3-ADP-2-phosphoglycerate (MNXM4323) + H2O (WATER) = 3-ADP-glycerate (MNXM4324) + phosphate (MNXM9)
Mass and charge balanced.
EC numbers: 3.1.3.28 (ADP-phosphoglycerate phosphatase)

The same reaction in each source database:
- KEGG R03969 (3-(ADP)-2-phosphoglycerate phosphohydrolase): 3-(ADP)-2-phosphoglycerate + H2O <=> 3-(ADP)-glycerate + Orthophosphate
- MetaCyc ADP-PHOSPHOGLYCERATE-PHOSPHATASE-RXN: H2O + 3-ADP-2-phosphoglycerate => phosphate + 3-ADP-glycerate
- Rhea 15861: 3-ADP-2-phosphoglycerate + H2O = 3-ADP-glycerate + phosphate
- ModelSEED rxn02790 (3-(ADP)-2-phosphoglycerate phosphohydrolase; ADP-phosphoglycerate phosphatase; R03969; adenosine diphosphate phosphoglycerate phosphatase): H2O + 3-(ADP)-2-phosphoglycerate = Phosphate + 3-(ADP)-glycerate
